Enzyme: Transferred to 6.3.3.6
EC 6.3.1.16
Class: Ligases > Forming carbon-nitrogen bonds > Acid-D-ammonia (or amine) ligases (amide synthases)

Comment
  Transferred entry: carbapenam-3-carboxylate synthetase. The enzyme was discovered at the public-review stage to have been misclassified and so was withdrawn. See EC 6.3.3.6, carbapenam-3-carboxylate synthase

History
  EC 6.3.1.16 created 2013, deleted 2013
